# Nitrogen regulatory protein GLN3 (GLN3, UniProt P18494)

Organism: Saccharomyces cerevisiae S288C

## Reactions it takes part in
URE2–GLN3 => Nitrogen regulatory protein GLN3 + Transcriptional regulator URE2 + Phosphate; catalysed by Serine/threonine-protein phosphatase PP1-1

## Function
Positive nitrogen regulatory protein. Required for the activation of transcription of a number of genes (including the allantoin pathway genes) in response to the replacement of glutamine by glutamate as source of nitrogen. Binds the nitrogen upstream activation sequence of GLN1, the gene encoding glutamine synthetase. URE2 may catalytically inactivate GLN3 in response to an increase in the intracellular concentration of glutamine.